Candidate Homo sapiens genes, from OCR of the figure and alias matching: PGP, PC, CDS1

Caption: Mitochondria and the synthesis of phospholipids. (A) Schematic summary of phospholipid biosynthesis. Cleavage of the pyrophosphate bond in CDP-DAG provides the energetic driving force to catalytically replace CMP with inositol, G3P, or serine to form PI, PGP, or PS, respectively, using specific synthetic enzymes. PGP is dephosphorylated to produce PG. CL is synthesized from PG and CDP-DAG substrates with the catalytic cleavage of the pyrophosphate bond in the latter substrate providing the chemical energy to transfer the PA moiety to the vacant primary hydroxyl of PG. PS can be decarboxylated to PE, which in turn can be methylated to yield PC. Alternatively, PE and PC can be synthesized via an enzymatic cascade known as the Kennedy pathway. See Mitochondrial phospholipid biosynthesis for further details. Cho, choline; Etn, ethanolamine; MLCL, monolyso-CL; P-Cho, phosphocholine; P-Etn, phosphoethanolamine. (B and C) Membrane topology and lipid transport events in the synthesis of CL (B) and aminoglycerophospholipids (PE and PC; C). Yeast biosynthetic enzymes are indicated. PA synthesized in the ER or mitochondria drive biosynthetic reactions. CDP-DAG may derive from the ER/MAM or be generated at the mitochondrial inner membrane by the action of CDP-DAG synthase (Cds1; ). IM, mitochondrial inner membrane; OM, mitochondrial outer membrane.
Paper: Making heads or tails of phospholipids in mitochondria. Christof Osman, et al. J Cell Biol. 2011 Jan 10;192(1):7-16. PMC3019561, F2
Pathway figure: Mitochondria and the synthesis of phospholipids
